Pathway figure: High-fat diet-induced complement activation mediates intestinal inflammation and neoplasia, independent of obesity
Paper: High-fat diet-induced complement activation mediates intestinal inflammation and neoplasia, independent of obesity. Stephanie K. Doerner, et al. Mol Cancer Res. ;14(10):953-965. PMC5330314, F7
Candidate Homo sapiens genes, from OCR of the figure and alias matching: C3, IL1B, C5

Caption: Diets high in specific dietary fats induce an inflammatory environment in the intestine that promotes intestinal tumorigenesis in genetically susceptible APCmin/+mice, independent of obesity and related metabolic conditions. HFD containing coconut or corn oil as a source of saturated fat induce complement activation with subsequent release of C5a. C5a in turn induces the infiltration of inflammatory neutrophils to the intestinal lamina propria and activate the AKT/IKK/NFκB signaling pathway in intestinal cells with consequent production of pro-inflammatory mediators such as IL-1β, IL-6, TNF-α and the proto-oncogene c-myc. Conversely, mice fed a HFD containing olive oil as a source of fat gained significant body weight, but did not promote a pro-inflammatory environment or development of polyps in the intestine.
